EC 5.3.1.30: 5-deoxy-glucuronate isomerase

Other names: 5DG isomerase
Class: Isomerases (EC 5.-.-.-) > Intramolecular oxidoreductases (EC 5.3.-.-) > Interconverting aldoses and ketoses (EC 5.3.1.-)
Reaction catalysed:
- 5-deoxy-D-glucuronate = 5-dehydro-2-deoxy-D-gluconate
Rhea reactions: 5-deoxy-D-glucuronate = 5-dehydro-2-deoxy-D-gluconate (RHEA:25840)
Comments:
- The enzyme, found in the bacterium Bacillus subtilis, is part of a myo-inositol degradation pathway leading to acetyl-CoA.
- Formerly EC 5.3.1.n1.
Pathways recorded on its proteins:
- Polyol metabolism; myo-inositol degradation into acetyl-CoA; acetyl-CoA from myo-inositol (14)

Swiss-Prot proteins (14 in 14 organisms):
- Bacillus licheniformis (strain ATCC 14580 / DSM 13 / JCM 2505 / CCUG 7422 / NBRC 12200 / NCIMB 9375 / NCTC 10341 / NRRL NRS-1264 / Gibson 46): iolB (Q65D01)
- Bacillus subtilis (strain 168): iolB (P42413)
- Bacillus subtilis subsp. natto: iolB (A7BJC5)
- Bacillus velezensis (strain DSM 23117 / BGSC 10A6 / LMG 26770 / FZB42) (Bacillus amyloliquefaciens subsp. plantarum): iolB (A7ZAI0)
- Geobacillus kaustophilus (strain HTA426): iolB (Q5KYR2)
- Geobacillus thermodenitrificans (strain NG80-2): iolB (A4IPB4)
- Halalkalibacterium halodurans (strain ATCC BAA-125 / DSM 18197 / FERM 7344 / JCM 9153 / C-125) (Bacillus halodurans): iolB (Q9KAG7)
- Lacticaseibacillus casei (Lactobacillus casei): iolB (A5YBJ4)
- Listeria innocua serovar 6a (strain ATCC BAA-680 / CLIP 11262): iolB (Q92EQ6)
- Listeria monocytogenes serotype 4a (strain HCC23): iolB (B8DCT7)
- Listeria monocytogenes serotype 4b (strain CLIP80459): iolB (C1KZA0)
- Listeria monocytogenes serotype 4b (strain F2365): iolB (Q723T0)
- Listeria monocytogenes serovar 1/2a (strain ATCC BAA-679 / EGD-e): iolB (Q8Y9Y3)
- Shouchella clausii (strain KSM-K16) (Alkalihalobacillus clausii): iolB (Q5WKZ0)
